Regulatory module: Module M10.1: tryptophan biosynthetic process
Species: Corynebacterium glutamicum ATCC 13032
Database: Abasy Atlas
Enriched processes: tryptophan biosynthetic process (GO:0000162, q = 5.9e-03); glycolytic process (GO:0006096, q = 2.6e-03); DNA repair (GO:0006281, q = 4.0e-04); DNA recombination (GO:0006310, q = 2.7e-03); phosphoenolpyruvate-dependent sugar phosphotransferase system (GO:0009401, q = 1.5e-02); SOS response (GO:0009432, q = 1.9e-03); iron-sulfur cluster assembly (GO:0016226, q = 3.3e-02)
Method: natural decomposition of the regulatory network into locally independent modules

Genes:
- alr: alanine racemase
- aroG: phospho-2-dehydro-3-deoxyheptonate aldolase
- cg0311
- cg0680: hypothetical protein
- cg0713
- cg0714: hypothetical protein
- cg0742
- cg0756: carbon starvation protein A
- cg0834: ABC transporter substrate-binding protein
- cg0841: hypothetical protein
- cg0875: hypothetical protein
- cg0877
- cg0961: hypothetical protein
- cg1059: hypothetical protein
- cg1080
- cg1081
- cg1082: hypothetical protein
- cg1085
- cg1091: hypothetical protein
- cg1121
- cg1266: rRNA guanine-N1-methyltransferase
- cg1283: shikimate 5-dehydrogenase
- cg1284: type B carboxylesterase
- cg1285: hypothetical protein
- cg1288: major facilitator superfamily permease
- cg1289: major facilitator superfamily permease
- cg1292
- cg1293: hypothetical protein
- cg1294
- cg1314: proline transport system
- cg1318: DNA repair exonuclease
- cg1319: DNA repair ATPase
- cg1408
- cg1413: sugar-binding protein
- cg1417: acetyltransferase
- cg1419: Na+-dependent transporter
- cg1427: hypothetical protein
- cg1543: inosine-uridine preferring nucleoside hydrolase
- cg1545: major facilitator superfamily permease
- cg1546: ribokinase
- cg1559: hypothetical protein
- cg1560: excinuclease ABC subunit A
- cg1602: DNA repair protein RECN
- cg1615
- cg1658: major facilitator superfamily permease
- cg1695
- cg1696: major facilitator superfamily permease
- cg1746: hypothetical protein
- cg1759
- cg1764: component of an uncharacterized iron-regulated ABC-type transporter
- cg1881: iron-dependent peroxidase, protein
- cg1883: hypothetical protein
- cg1884
- cg1977
- cg2026: hypothetical protein
- cg2034: hypothetical protein
- cg2113: hypothetical protein
- cg2116: phosphofructokinase
- cg2120: sugar specific PTS system, fructose/mannitol-specific transport protein
- cg2157: tellurium resistance membrane protein
- cg2262: Signal recognition particle GTPase
- cg2277
- cg2279: ABC-type multidrug/protein/lipid transport system, transmembrane ATPase component
- cg2381: hypothetical protein
- cg2418: branched-chain amino acid aminotransferase
- cg2449: hypothetical protein
- cg2545
- cg2546: hypothetical protein
- cg2554: ribokinase
- cg2565: hypothetical protein
- cg2614: TetR family regulatory protein
- cg2657: hypothetical protein
- cg2683
- cg2795: NADPH quinone reductase or related Zn-dependent oxidoreductase
- cg2800: phosphoglucomutase
- cg2833: O-acetylserine (Thiol)-lyase
- cg2891: pyruvate dehydrogenase
- cg2893: major facilitator superfamily permease
- cg2894: TetR family regulatory protein
- cg2895
- cg2941: LysE type translocator
- cg2942
- cg2950: DNA repair protein RadA
- cg3022
- cg3226: major facilitator superfamily permease
- cg3227: L-lactate dehydrogenase
- cg3299: thioredoxin
- cg3309
- cg3327: starvation-induced DNA protecting protein
- cg3330: hypothetical protein
- cg3345: hypothetical protein
- cg3365: PTS system ascorbate-specific transporter subunit IIC
- cg3366: hypothetical protein
- cgtR10: two component response regulator
- cgtS10: two component sensor kinase
- cmk: cytidylate kinase
- cseE: hypothetical protein
- dapB: dihydrodipicolinate reductase
- der: GTP-binding protein EngA
- dnaE2: error-prone DNA polymerase
- eno: phosphopyruvate hydratase
- fba: fructose-bisphosphate aldolase
- fruR: sugar metabolism transcriptional regulator
- ftsK: cell division protein, required for cell division and chromosomepartitioning
- fumC: fumarate hydratase
- gap: glyceraldehyde-3-phosphate dehydrogenase
- hemH: ferrochelatase
- leuB: 3-isopropylmalate dehydrogenase
- lexA: LexA repressor
- lldR: GntR family transcriptional regulator
- lpd: dihydrolipoamide dehydrogenase
- ltbR: IclR family transcriptional regulator
- nrdR: transcriptional regulator NrdR
- oxyR: hydrogen peroxide sensing regulator
- pfkA: 6-phosphofructokinase
- pfkB: 1-phosphofructokinase
- pgk: phosphoglycerate kinase
- ppc: phosphoenolpyruvate carboxylase
- ptsH: hypothetical protein
- ptsI: phosphoenolpyruvate:sugar phosphotransferase system ENZYMEI
- rbsA: ABC-type sugar (aldose) transport system, ATPase component
- rbsC: ribose/xylose/arabinose/galactoside ABC-type transporter permease
- rbsD: D-ribose pyranase
- rbsR: LacI family transcriptional regulator
- recA: recombinase A
- recX: recombination regulator RecX
- relA: ppGpp synthetase, ppGpp pyrophosphorylase
- ruvA: Holliday junction DNA helicase RuvA
- ruvB: Holliday junction DNA helicase RuvB
- ruvC: Holliday junction resolvase
- sigB: RNA polymerase sigma factor SigB
- sigE: RNA polymerase sigma factor SigE
- sigM: RNA polymerase sigma-70 factor, ECF subfamily
- sucC: succinyl-CoA synthetase subunit beta
- sufC: Iron-regulated ABC transporter ATPase subunit
- sufD: components of an uncharacterized iron-regulated ABC-type transporter
- sufR: transcriptional regulator
- sufS: cysteine desulfhydrase / selenocysteine lyase
- sufU: NifU homologs involved in Fe-S cluster formation
- sugR: transcriptional regulators of sugar metabolism, DeoR family
- thyX: FAD-dependent thymidylate synthase
- tpiA: triosephosphate isomerase
- trpA: tryptophan synthase subunit alpha
- trpB: tryptophan synthase subunit beta
- trpC: bifunctional indole-3-glycerol phosphate synthase/phosphoribosylanthranilate isomerase
- trpD: anthranilate phosphoribosyltransferase
- trpE: anthranilate synthase component I
- trpG: anthranilate synthase component II
- uriR: LacI family transcriptional regulator
